MNXR172906: trans-aconitate 2-methyltransferase

Reaction: S-adenosyl-L-homocysteine + Unknown = (S)-S-adenosyl-L-methionine + itaconate
Not balanced or not checked.
EC numbers: 2.1.1.144 (trans-aconitate 2-methyltransferase); 2.1.1.145 (trans-aconitate 3-methyltransferase)

The same reaction in each source database:
- SABIO-RK 15133: S-Adenosyl-L-methionine + Itaconate = Unknown + S-Adenosyl-L-homocysteine
